Complex: COG subcomplex (COG5, COG7)
Species: Homo sapiens
Database: CORUM
Description: The COG complex plays important roles in Golgi structure and function. COG6 interacts with a binary COG5-COG7 subcomplex. Similarly, it was shown that COG8 interacts with a ternary COG5-COG6-COG7subcomplex.
Functions: Golgi apparatus; Golgi organization; vesicle-mediated transport
Cell line: in vitro
Purification: coimmunoprecipitation
Reference: PMID 15047703

Subunits (2):
- COG5 (component of oligomeric golgi complex 5): Conserved oligomeric Golgi complex subunit 5
- COG7 (component of oligomeric golgi complex 7): Conserved oligomeric Golgi complex subunit 7
